Organism: Mus musculus
Source: miRTarBase
Content: experimentally tested microRNA to target interactions; genes are those of the organism named

Weak evidence from HITS-CLIP聽, PMID 24038734 (1):
Hmox1

microRNA: hsa-miR-3155a
